cytochrome bd ubiquinol oxidase subunit I
KEGG ortholog K00425
Symbol: cydA
EC: 7.1.1.7

Reactions catalysed
* 2 Ubiquinol + Oxygen + 4 H+ <=> 2 Ubiquinone + 2 H2O + 4 H+ (R11325)

Pathways
* Oxidative phosphorylation (map00190)
* Metabolic pathways (map01100)
* Two-component system (map02020)

Modules
* Cytochrome bd ubiquinol oxidase (M00153)

Functional classification
* Enzymes > 7. Translocases > 7.1  Catalysing the translocation of protons > 7.1.1  Linked to oxidoreductase reactions > 7.1.1.7  quinol oxidase (electrogenic, proton-motive force generating)

Genes in model organisms
* Escherichia coli K-12 MG1655: cydA, appC
* Bacillus subtilis subsp. subtilis 168: ythA, cydA
* Mycobacterium tuberculosis H37Rv: cydA
* Pseudomonas aeruginosa PAO1: cioA
* Synechocystis sp. PCC 6803: cydA

Cross-references
* COG: COG1271
* TC: 3.D.4.3

References
* Green GN et al. The nucleotide sequence of the cyd locus encoding the two subunits of the cytochrome d terminal oxidase complex of Escherichia coli. J Biol Chem 263:13138-43 (1988) PMID:2843510
